benoxaprofen glucuronide
Homo sapiens, Comparative Toxicogenomics Database, MeSH C055871

Benoxaprofen glucuronide binds to protein:
- ALB (PMID 9492388)

Benoxaprofen glucuronide results in increased expression of protein:
- CXCL8 (PMID 26528891)

Effects on cell and tissue processes:
- benoxaprofen glucuronide results in increased protein modification process, in Microsomes, Liver (PMID 26528891)
